MNXR185175: reaction in the MetaNetX namespace

Reaction: 2 H(+) + (2S)-1-O-(7Z,10Z)-hexadecadienoyl-2-O-linoleoyl-3-O-beta-D-galactopyranosyl-sn-glycerol + 2 Reduced-ferredoxins + O2 = 2 Oxidized-ferredoxins + 1-(9Z,12Z-octadecadienoyl)-2-(7Z,10Z,13Z-hexadecatrienoyl)-3-beta-D-galactosyl-sn-glycerol + 2 H2O
Mass and charge balanced.

The same reaction in each source database:
- ModelSEED rxn43475: O2 + 2 H+ + 1-(9Z,12Z-octadecadienoyl)-2-(7Z,10Z-hexadecadienoyl)-3-O-beta-D-galactosyl-sn-glycerol + 2 Reduced-ferredoxins = 2 H2O + 1-(9Z,12Z-octadecadienoyl)-2-(7Z,10Z,13Z-hexadecatrienoyl)-3-O-beta-D-galactosyl-sn-glycerol + 2 Oxidized-ferredoxins
